# disease resistance protein
KEGG ortholog K13468
Symbol: CF2

Pathways
- Plant-pathogen interaction (map04626)

References
- Dixon MS et al. The tomato Cf-2 disease resistance locus comprises two functional genes encoding leucine-rich repeat proteins. Cell 84:451-9 (1996) PMID:8608599
